Organism: Homo sapiens
Source: OmniPath curated transcription factor targets

Targets, with the resources that list them (3):
- MMP2 (matrix metallopeptidase 2): CollecTRI, TRRUST; PMID 19349353
- SPP1 (secreted phosphoprotein 1): CollecTRI, ExTRI, TRRUST; PMID 18537194, 19349353
- VEGFA (vascular endothelial growth factor A): CollecTRI, ExTRI, TRRUST; PMID 19349353, 19423615

Transcription factor: HTATIP2 (HIV-1 Tat interactive protein 2)
